Pathway: eIF5A hypusination
Organism: Eremothecium gossypii (strain ATCC 10895 / CBS 109.51 / FGSC 9923 / NRRL Y-1056) (Yeast) (Ashbya gossypii)

Class: Protein modification

Member: Deoxyhypusine synthase, gene DYS1 (AAL036W), UniProt Q75EW4, EC 2.5.1.46
  [eIF5A protein]-L-lysine + spermidine = [eIF5A protein]-deoxyhypusine + propane-1,3-diamine [RHEA:33299]
  Cofactors: NAD(+)
Member: Deoxyhypusine hydroxylase, gene LIA1 (AFR426C), UniProt Q752Z8, EC 1.14.99.29
  [eIF5A protein]-deoxyhypusine + AH2 + O2 = [eIF5A protein]-hypusine + A + H2O [RHEA:14101]
  Cofactors: Fe(2+)
  Location: Cytoplasm. Nucleus
  Evidence for the pathway: by sequence model
